# leucine-rich repeat receptor-like protein kinase PEPR
KEGG ortholog K28089
Symbol: PEPR
EC: 2.7.11.1, 4.6.1.2

Reactions catalysed
- GTP <=> 3',5'-Cyclic GMP + Diphosphate (R00434)

Pathways
- Purine metabolism (map00230)
- Metabolic pathways (map01100)

Functional classification
- KEGG Orthology (KO) > Brite Hierarchies > Protein families: metabolism > Protein kinases
- Enzymes > 2. Transferases > 2.7  Transferring phosphorus-containing groups > 2.7.11  Protein-serine/threonine kinases > 2.7.11.1  non-specific serine/threonine protein kinase
- Enzymes > 4. Lyases > 4.6  Phosphorus-oxygen lyases > 4.6.1  Phosphorus-oxygen lyases (only sub-subclass identified to date) > 4.6.1.2  guanylate cyclase
- Protein kinases > Serine/threonine kinases: TKL group > IRAK family

Genes in model organisms
- Arabidopsis thaliana (thale cress): PEPR2, PEPR1
- Oryza sativa japonica (Japanese rice): 4345707, 4348139, 9270526

Cross-references
- GO: 0001653 0004383
- TC: 1.A.87.2

References
- Yamaguchi Y et al. The cell surface leucine-rich repeat receptor for AtPep1, an endogenous peptide elicitor in Arabidopsis, is functional in transgenic tobacco cells. Proc Natl Acad Sci U S A 103:10104-9 (2006) PMID:16785433
- Qi Z et al. Ca2+ signaling by plant Arabidopsis thaliana Pep peptides depends on AtPepR1, a receptor with guanylyl cyclase activity, and cGMP-activated Ca2+ channels. Proc Natl Acad Sci U S A 107:21193-8 (2010) PMID:21088220
